Causal activity model. Organism: Danio rerio.

1. activity of cdnf [mutant phenotype: PMID 32631936]
   is causally upstream of or within regulation of dopaminergic neuron differentiation [mutant phenotype: PMID 32631936]

Gene products: cdnf

Model: dopaminergic neuron development enabled by cdnf Drer